Relations of Homo sapiens CCDC177 in Comparative Toxicogenomics Database, through Pathway Commons
Pathway Commons computed the links between genes from records about chemicals. Many just mean that two genes share a chemical or a treatment in the cited papers.

CCDC177 has its expression controlled by INS [PMID 28628672]; NOG [PMID 27188386].
CCDC177 is affected by 3-isobutyl-1-methyl-7H-xanthine [PMID 28628672]; 4,4'-sulfonyldiphenol [PMID 28628672]; Arsenic [PMID 25304211]; S-(1,2-dichlorovinyl)-L-cysteine [PMID 35811015]; acrylamide [PMID 30807115, 32763439]; aflatoxin B1 [PMID 27153756]; all-trans-retinoic acid [PMID 21934132]; aristolochic acid A [PMID 33212167]; benzo[a]pyrene [PMID 27901495]; bisphenol A [PMID 28628672, 31715268]; bisphenol F [PMID 28628672]; dexamethasone [PMID 28628672]; dorsomorphin [PMID 27188386]; entinostat [PMID 26272509, 27188386]; indometacin [PMID 28628672]; iron dichloride [PMID 35984750]; lipopolysaccharide [PMID 35811015]; mercury dibromide [PMID 26272509, 27188386]; methylmercury chloride [PMID 28001369]; p-chloromercuribenzoic acid [PMID 26272509, 27188386]; panobinostat [PMID 26272509, 27188386]; paraoxon [PMID 24413757]; phenylmercury acetate [PMID 26272509, 27188386]; silicon dioxide [PMID 34973136]; titanium dioxide [PMID 34973136].
CCDC177 is affected by trichostatin A [PMID 26272509, 27188386]; valproic acid [PMID 19101580, 23179753, 24383497, 24935251, 26272509, 27188386 and 2 more].